Regulon: PdxR regulon
Species: Clostridium bolteae ATCC BAA-613
Database: RegPrecise 3
Biological process: Pyridoxine biosynthesis
Effector: Pyridoxal-5-phosphate
Regulator family: GntR/MocR
Regulator locus tag: CLOBOL_06805
Regulog: PdxR - Clostridia-3
Regulator type: Transcription factor
Size: 3 genes in 2 operons
Method: comparative genomics reconstruction; positions are relative to the first gene's start codon

Regulated operons:
- pdxU. Site: ATCTGGACT-(15)-AACTGGATA-(8)-AGTCCACCT at -104 (score 10.4). Genes: pdxU (CLOBOL_05306): Substrate-specific component PdxU of predicted pyridoxin-related ECF transporter.
- pdxU-pdxK. Site: AACTGGACT-(15)-AACTGGATA-(8)-ATTCCACTT at -124 (score 11.4). Genes: pdxU (CLOBOL_04694): Substrate-specific component PdxU of predicted pyridoxin-related ECF transporter; pdxK (CLOBOL_04693): Pyridoxal kinase (EC 2.7.1.35).
